TGM4 (Homo sapiens): relations recorded in Comparative Toxicogenomics Database

TGM4 is affected by 8'-apo-beta,psi-caroten-8'-al [PMID 17034753]; Resveratrol [PMID 23557933]; aflatoxin B1 [PMID 21641981]; all-trans-retinoic acid [PMID 31600526]; aristolochic acid A [PMID 33212167]; benzo[a]pyrene [PMID 27901495]; benzo[e]pyrene [PMID 30157460]; beta-carotene [PMID 17034753]; bisphenol A [PMID 31601247]; calcitriol [PMID 21592394]; fulvestrant [PMID 31601247]; methapyrilene [PMID 30157460]; naphthoquinone [PMID 23811387]; sodium arsenite [PMID 21925251, 34032870]; testosterone [PMID 21592394]; valproic acid [PMID 29154799].